Regulator: IFT74 (intraflagellar transport 74)
Species: Homo sapiens
Database: CollecTRI2
Regulator class: candidate transcription cofactor
Content: signed links from curated resources and from text mining of abstracts (ExTRI2); counts in brackets are statements of an increase or a decrease

Activated targets (6):
- IFT27 (intraflagellar transport 27): ExTRI2; PMID 31004481
- IFT81 (intraflagellar transport 81): ExTRI2; PMID 31004481
- CCND2 (cyclin D2): ExTRI2; PMID 16705683
- IFT88 (intraflagellar transport 88): ExTRI2; PMID 31004481
- IFT57 (intraflagellar transport 57): ExTRI2; PMID 31004481
- IFT140 (intraflagellar transport 140): ExTRI2; PMID 31004481
